Organism: Pseudomonas aeruginosa PAO1
Source: PAMDB

Proteins:
Inosine-5'-monophosphate dehydrogenase (guaB, PA3770)

Metabolites:
Hydrogen ion; Water; NADH; NAD+; phosphate; Xanthine; Uric acid; α-D-ribose-1-phosphate; Xanthosine; IMP; XMP

Pathway: urate biosynthesis/inosine 5'-phosphate degradation (PWY-5695)